EC 2.7.2.3: phosphoglycerate kinase (BRENDA) (part 2 of 10)
Reaction: ATP + 3-phospho-D-glycerate = ADP + 3-phospho-D-glyceroyl phosphate

Kuntz, G.W.K.; Krietsch, W.K.G. Phosphoglycerate kinase from animal tissue (1982), Methods Enzymol., 90, 103-110.
Organisms: Equus caballus, Homo sapiens, Mus musculus, Oryctolagus cuniculus, trout
Substrates and products: ATP + 3-phospho-D-glycerate <=> ADP + 1,3-diphosphoglycerate [Mus musculus, Homo sapiens, Oryctolagus cuniculus, Equus caballus, trout]; CTP + 3-phospho-D-glycerate -> CDP + 1,3-diphosphoglycerate (no activity) [Mus musculus, Homo sapiens, Oryctolagus cuniculus, trout]; dATP + 3-phospho-D-glycerate -> dADP + 1,3-diphosphoglycerate [Mus musculus, Equus caballus]; dGTP + 3-phospho-D-glycerate -> dGDP + 1,3-diphosphoglycerate [Mus musculus, Equus caballus]; GTP + 3-phospho-D-glycerate -> GDP + 1,3-diphosphoglycerate [Mus musculus, Homo sapiens, Oryctolagus cuniculus, Equus caballus, trout]; ITP + 3-phospho-D-glycerate -> IDP + 1,3-diphosphoglycerate [Mus musculus, Homo sapiens, Oryctolagus cuniculus, Equus caballus, trout]; the only analog of 3-phospho-D-glycerate that can replace the substrate is an artificial 3-phospho-D-glycerate in which the phosphate group-O-PO3H2 is replaced by the phosphomethyl group-CH2-PO3H2, i.e. 2-hydroxy-4-phospho-DL-butyric acid [Mus musculus, Homo sapiens, Oryctolagus cuniculus, Equus caballus, trout]; nucleotide substrate specificity [Mus musculus, Homo sapiens, Oryctolagus cuniculus, trout]; no activity with dTTP [Mus musculus, Homo sapiens, Oryctolagus cuniculus, trout]; UTP + 3-phospho-D-glycerate -> UDP + 1,3-diphosphoglycerate [Mus musculus, Homo sapiens, Oryctolagus cuniculus, Equus caballus, trout]
Cofactors: ADP [Mus musculus, Homo sapiens, Oryctolagus cuniculus, Equus caballus, trout]; ATP (required as phosphate donor) [Mus musculus, Homo sapiens, Oryctolagus cuniculus, Equus caballus, trout]; dATP [Mus musculus, Equus caballus]; dGTP [Mus musculus, Equus caballus]; GTP [Mus musculus, Homo sapiens, Oryctolagus cuniculus, Equus caballus, trout]; ITP [Mus musculus, Homo sapiens, Oryctolagus cuniculus, Equus caballus, trout]; UTP [Mus musculus, Homo sapiens, Oryctolagus cuniculus, Equus caballus, trout]
Inhibitors (-): 2,3-diphosphoglycerate (competitive to 3-phospho-D-glycerate and MgATP2-) [Equus caballus, Homo sapiens, Mus musculus, Oryctolagus cuniculus, trout]; 5,5'-dithiobis(2-nitrobenzoic acid) [Equus caballus, Homo sapiens, Mus musculus, Oryctolagus cuniculus, trout]; AMP [Equus caballus, Homo sapiens, Mus musculus, Oryctolagus cuniculus, trout]; GMP [Equus caballus, Homo sapiens, Mus musculus, Oryctolagus cuniculus, trout]; IMP [Equus caballus, Homo sapiens, Mus musculus, Oryctolagus cuniculus, trout]
Ki: 2.3 mM for 2,3-diphosphoglycerate (versus MgATP2-) [Mus musculus, Homo sapiens, Oryctolagus cuniculus, Equus caballus, trout]; 3.8 mM for 2,3-diphosphoglycerate (versus 3-phospho-D-glycerate) [Mus musculus, Homo sapiens, Oryctolagus cuniculus, Equus caballus, trout]
KM: kinetics [Mus musculus, Homo sapiens, Oryctolagus cuniculus, Equus caballus, trout]
Specific activity: 600 µmol/min/mg (purified testis enzyme) [Mus musculus]; 680 µmol/min/mg (purified erythrocyte enzyme) [Homo sapiens]; 695 µmol/min/mg (purified enzyme) [Oryctolagus cuniculus]; 700 µmol/min/mg [Oryctolagus cuniculus, Equus caballus]; 700 µmol/min/mg (purified enzyme) [trout]; 710 µmol/min/mg (purified enzyme) [Mus musculus]; 710 µmol/min/mg (purified muscle enzyme) [Homo sapiens]
Localisation: cytosol [Mus musculus, Homo sapiens, Oryctolagus cuniculus, trout]
Source tissue: erythrocyte [Homo sapiens]; muscle [Mus musculus, Homo sapiens, Oryctolagus cuniculus, Equus caballus, trout]; skeletal muscle [Homo sapiens, Oryctolagus cuniculus, Equus caballus]; testis [Mus musculus, Homo sapiens, Oryctolagus cuniculus, Equus caballus]
Subunits: monomer [Mus musculus, Oryctolagus cuniculus, trout]; monomer (1 * 46000, SDS-PAGE) [Homo sapiens, Equus caballus]
Molecular weight: 44520 Da (amino acid sequence) [Equus caballus]; 44660 Da (erythrocytes, amino acid sequence) [Homo sapiens]; 46000 Da (1 * 46000, SDS-PAGE) [Homo sapiens, Equus caballus]
pH optimum: 6-9 [trout]; 6-8.5 [Homo sapiens]; 6-9.3 [Oryctolagus cuniculus]; 6.5-8.5 [Mus musculus]; 7.6 (assay at) [Mus musculus, Homo sapiens, Oryctolagus cuniculus, Equus caballus, trout]
Temperature optimum: 25 °C (assay at) [Mus musculus, Homo sapiens, Oryctolagus cuniculus, Equus caballus, trout]
Stability: bovine serum albumin and dithioerythritol stabilize in the enzyme assay [Mus musculus, Homo sapiens, Oryctolagus cuniculus, Equus caballus, trout]
Storage: as a precipitate in 3.3 M ammonium sulfate, stable for years [Mus musculus, Oryctolagus cuniculus, trout]
Purification: 101fold from skeletal muscle, 3780fold from erythrocytes [Homo sapiens]; 135fold [trout]; 70fold [Oryctolagus cuniculus]; 99fold from muscle, 333fold from testis [Mus musculus]

Kuntz, G.W.K.; Krietsch, W.K.G. Phosphoglycerate kinase from spinach, blue-green algae, and yeast (1982), Methods Enzymol., 90, 110-114.
Organisms: Arthrospira platensis, Saccharomyces cerevisiae, Spinacia oleracea, Spirulina geitleri
Substrates and products: ADP + 3-phospho-D-glyceroyl phosphate <=> ATP + 3-phospho-D-glycerate [Saccharomyces cerevisiae, Spinacia oleracea]; ATP + 3-phospho-D-glycerate <=> ADP + 1,3-diphosphoglycerate [Arthrospira platensis]; ATP + 3-phospho-D-glycerate <=> ADP + 1,3-diphosphoglycerate (high specificity for ATP) [Saccharomyces cerevisiae, Spinacia oleracea, Spirulina geitleri]; ATP + 3-phospho-D-glycerate <=> ADP + 3-phospho-D-glyceroyl phosphate [Saccharomyces cerevisiae, Spinacia oleracea, Spirulina geitleri]; CTP + 3-phospho-D-glycerate -> CDP + 1,3-diphosphoglycerate (no activity) [Saccharomyces cerevisiae, Spinacia oleracea, Spirulina geitleri]; dATP + 3-phospho-D-glycerate -> dADP + 1,3-diphosphoglycerate [Saccharomyces cerevisiae]; dATP + 3-phospho-D-glycerate -> dADP + 1,3-diphosphoglycerate (low activity) [Spirulina geitleri]; dGTP + 3-phospho-D-glycerate -> dGDP + 1,3-diphosphoglycerate [Saccharomyces cerevisiae]; dGTP + 3-phospho-D-glycerate -> dGDP + 1,3-diphosphoglycerate (no activity) [Spirulina geitleri]; dITP + 3-phospho-D-glycerate -> dIDP + 1,3-diphosphoglycerate [Saccharomyces cerevisiae]; dITP + 3-phospho-D-glycerate -> dIDP + 1,3-diphosphoglycerate (no activity) [Spirulina geitleri]; GTP + 3-phospho-D-glycerate -> GDP + 1,3-diphosphoglycerate [Saccharomyces cerevisiae]; GTP + 3-phospho-D-glycerate -> GDP + 1,3-diphosphoglycerate (very low activity) [Spirulina geitleri]; GTP + 3-phospho-D-glycerate -> GDP + 1,3-diphosphoglycerate (low activity) [Spinacia oleracea]; ITP + 3-phospho-D-glycerate -> IDP + 1,3-diphosphoglycerate [Saccharomyces cerevisiae]; ITP + 3-phospho-D-glycerate -> IDP + 1,3-diphosphoglycerate (very low activity) [Spirulina geitleri]; ITP + 3-phospho-D-glycerate -> IDP + 1,3-diphosphoglycerate (low activity) [Spinacia oleracea]; no activity with dCTP, dUTP, dTTP [Saccharomyces cerevisiae, Spinacia oleracea, Spirulina geitleri]; UTP + 3-phospho-D-glycerate -> UDP + 1,3-diphosphoglycerate (low activity) [Spinacia oleracea]; UTP + 3-phospho-D-glycerate -> UDP + 1,3-diphosphoglycerate (only traces of activity) [Saccharomyces cerevisiae]
Cofactors: ADP [Saccharomyces cerevisiae, Spinacia oleracea, Arthrospira platensis, Spirulina geitleri]; ATP (required as phosphate donor) [Saccharomyces cerevisiae, Spinacia oleracea, Arthrospira platensis, Spirulina geitleri]; dATP [Saccharomyces cerevisiae, Spirulina geitleri]; dGTP [Saccharomyces cerevisiae]; dITP [Saccharomyces cerevisiae]; GTP [Saccharomyces cerevisiae, Spinacia oleracea, Spirulina geitleri]; ITP [Saccharomyces cerevisiae, Spinacia oleracea, Spirulina geitleri]; UTP [Saccharomyces cerevisiae, Spinacia oleracea]
Inhibitors (-): 5,5'-dithiobis(2-nitrobenzoic acid) [Saccharomyces cerevisiae, Spinacia oleracea]
KM: 0.2 mM for ADP (ADP in form of MgADP-) [Saccharomyces cerevisiae]; 0.27 mM for ADP (ADP in form of MgADP-) [Spinacia oleracea]; 0.3 mM for ATP (ATP in form of MgATP2-) [Spinacia oleracea]; 0.48 mM for ATP (ATP in form of MgATP2-) [Saccharomyces cerevisiae, Spirulina geitleri]; 1.1 mM for 3-phospho-D-glycerate (at 1.5-13 mM 3-phospho-D-glycerate concentration) [Spinacia oleracea]; 1.28 mM for 3-phospho-D-glycerate (at 1.5-13 mM 3-phospho-D-glycerate concentration) [Saccharomyces cerevisiae]; 1.5 mM for 3-phospho-D-glycerate (at 1.5-13 mM 3-phospho-D-glycerate concentration) [Spirulina geitleri]
Specific activity: 702 µmol/min/mg (purified enzyme) [Spinacia oleracea]; 720 µmol/min/mg (purified enzyme) [Spirulina geitleri]; 785 µmol/min/mg (purified enzyme) [Saccharomyces cerevisiae]
Source tissue: leaf [Spinacia oleracea]
Subunits: x * 46000, SDS-PAGE [Saccharomyces cerevisiae, Spinacia oleracea, Spirulina geitleri]
Molecular weight: 46000 Da (x * 46000, SDS-PAGE) [Saccharomyces cerevisiae, Spinacia oleracea, Spirulina geitleri]
pH optimum: 6-9.2 [Saccharomyces cerevisiae]; 6.5-9.5 [Spinacia oleracea]
Temperature optimum: 25 °C (assay at) [Saccharomyces cerevisiae, Spinacia oleracea, Spirulina geitleri]
pI: 4.3-4.4 [Spinacia oleracea]; 4.3-4.4 (thin-layer isoelectric focusing) [Saccharomyces cerevisiae]; 4.8 [Spirulina geitleri]; 4.8 (thin-layer isoelectric focusing) [Saccharomyces cerevisiae]; 5.3 (thin-layer isoelectric focusing) [Saccharomyces cerevisiae]
Storage: as a precipitate in 3.3 M ammonium sulfate, stable for years [Saccharomyces cerevisiae, Spinacia oleracea, Spirulina geitleri]
Purification: 106fold [Spinacia oleracea]; 131fold [Saccharomyces cerevisiae]; 36fold [Spirulina geitleri]

Kulbe, K.D.; Bojanovski, M. 3-Phosphoglycerate kinase from bovine liver and yeast (1982), Methods Enzymol., 90, 115-120.
Organisms: Bos taurus, Saccharomyces cerevisiae
Substrates and products: ATP + 3-phospho-D-glycerate <=> ADP + 1,3-diphosphoglycerate [Saccharomyces cerevisiae, Bos taurus]
Cofactors: ADP [Saccharomyces cerevisiae, Bos taurus]; ATP (required as phosphate donor) [Saccharomyces cerevisiae, Bos taurus]
Specific activity: 143 µmol/min/mg (purified enzyme) [Bos taurus]; 945 µmol/min/mg (purified eenzyme) [Saccharomyces cerevisiae]
Source tissue: liver [Bos taurus]
pH optimum: 7.5 (assay at) [Saccharomyces cerevisiae, Bos taurus]
Temperature optimum: 25 °C (assay at) [Saccharomyces cerevisiae, Bos taurus]

Lee, C.Y. 3-Phosphoglycerate kinase isozymes and genetic variants from mouse (1982), Methods Enzymol., 90, 121-126.
Organisms: Mus musculus
Protein: 2 isozymes: X-chromosome encoded PGK1 and chromosome 17 encoded PGK2, 3 genetic variants of PGK2: PGK2A, PGK2B, PGK2C
Substrates and products: ATP + 3-phospho-D-glycerate <=> ADP + 1,3-diphosphoglycerate; ATP + 3-phospho-D-glycerate <=> ADP + 3-phospho-D-glyceroyl phosphate; CTP + 3-phospho-D-glycerate -> CDP + 1,3-diphosphoglycerate (low activity); dATP + 3-phospho-D-glycerate -> dADP + 1,3-diphosphoglycerate (isozymes PGK2A, PGK2B, and PGK1 show low activity, isozyme PGK2C shows 119% of the activity with ATP); dGTP + 3-phospho-D-glycerate -> dGDP + 1,3-diphosphoglycerate (isozyme PGK2C with lower activity, all other isozymes show slightly lower activity compared to ATP); GTP + 3-phospho-D-glycerate -> GDP + 1,3-diphosphoglycerate; UTP + 3-phospho-D-glycerate -> UDP + 1,3-diphosphoglycerate
Cofactors: ADP; ATP (required as phosphate donor); CTP; dATP; dGTP; GTP; UTP
Metals and ions: Mg2+
KM: kinetics for 3-phospho-D-glycerate are biphasic; 0.028 mM for 3-phospho-D-glycerate (isozyme PGK2C); 0.038 mM for ATP (isoenzyme PGK2C); 0.039 mM for ADP (isozyme PGK2C); 0.15 mM for 3-phospho-D-glycerate (isozyme PGK2B, ADP, isoenzyme PGK2A); 0.19 mM for ADP (isozyme PGK2B); 0.2 mM for 3-phospho-D-glycerate (isoenzyme PGK2A); 0.22 mM for ATP (isoenzyme PGK1); 0.23 mM for ADP (isozyme PGK1); 0.37 mM for ATP (isozyme PGK2B); 0.37 mM for ATP (ATP in form of MgATP2-); 0.42 mM for ATP (isozyme PGK2A)
Specific activity: 8.5 µmol/min/mg (purified isozyme PGK2C); 430 µmol/min/mg (purified isozyme PGK2B); 450 µmol/min/mg (purified isozyme PGK2A); 500 µmol/min/mg (purified isozyme PGK1)
Source tissue: isozyme PGK1 is found in all somatic tissues; muscle; spermatozoon (isozyme PGK2); testis (mature); testis (isozyme PGK2)
Molecular weight: 47000 Da (gel filtration); 47000 Da (isoenzymes PGK1, PGK2A, PGK2B, PGK2C)
pH optimum: 8 (assay at)
Temperature optimum: 25 °C (assay at)
Purification: isoenzyme PGK1 and all 3 genetic variants of PGK2

Suzuki, K.; Imahori, K. Phosphoglycerate kinase from Bacillus stearothermophilus (1982), Methods Enzymol., 90, 126-130.
Organisms: Geobacillus stearothermophilus, Geobacillus stearothermophilus NCA 1503
Protein: NCA 1503 [Geobacillus stearothermophilus, Geobacillus stearothermophilus NCA 1503]
Substrates and products: ATP + 3-phospho-D-glycerate <=> ADP + 1,3-diphosphoglycerate (absolute specificity for 3-phospho-D-glycerate) [Geobacillus stearothermophilus, Geobacillus stearothermophilus NCA 1503]; GTP + 3-phospho-D-glycerate -> GDP + 1,3-diphosphoglycerate (27% of the activity with ATP) [Geobacillus stearothermophilus, Geobacillus stearothermophilus NCA 1503]; ITP + 3-phospho-D-glycerate -> IDP + 1,3-diphosphoglycerate (42% of the activity with ATP) [Geobacillus stearothermophilus, Geobacillus stearothermophilus NCA 1503]; no activity with pyrimidine nucleotides [Geobacillus stearothermophilus, Geobacillus stearothermophilus NCA 1503]
Cofactors: ADP [Geobacillus stearothermophilus]; ATP (true substrate is the magnesium complexes of ATP) [Geobacillus stearothermophilus]; ATP (required as phosphate donor) [Geobacillus stearothermophilus]; GTP [Geobacillus stearothermophilus]; ITP [Geobacillus stearothermophilus]
Metals and ions: Ca2+ (can partially replace Mg2+ in activation) [Geobacillus stearothermophilus]; Ca2+ (15% of the activity with Mg2+) [Geobacillus stearothermophilus]; Co2+ (can partially replace Mg2+ in activation) [Geobacillus stearothermophilus]; Co2+ (58% of the activity with Mg2+) [Geobacillus stearothermophilus]; divalent cation (Mg2+ or Mn2+) [Geobacillus stearothermophilus]; Mg2+ [Geobacillus stearothermophilus]; Mn2+ (Mn2+ or Mg2+ required) [Geobacillus stearothermophilus]; no activation by Ba2+ [Geobacillus stearothermophilus]; Ni2+ (no activation) [Geobacillus stearothermophilus]; Zn2+ (no activation) [Geobacillus stearothermophilus]
Inhibitors (-): Co2+ (58%) [Geobacillus stearothermophilus]; nucleoside diphosphates (purine nucleotide diphosphates) [Geobacillus stearothermophilus]; nucleoside monophosphates (purine nucleotide monophosphates) [Geobacillus stearothermophilus]
KM: 2.2 mM for 3-phospho-D-glycerate (pH 7.6, 25°C) [Geobacillus stearothermophilus]; 2.9 mM for ATP (pH 7.6, 25°C) [Geobacillus stearothermophilus]
Specific activity: 557 µmol/min/mg (purified enzyme) [Geobacillus stearothermophilus]
Subunits: monomer (1 * 42000, SDS-PAGE) [Geobacillus stearothermophilus]; secondary structure: 20% alpha-helix, 45% beta-structure [Geobacillus stearothermophilus]
Molecular weight: 42000 Da (gel filtration) [Geobacillus stearothermophilus]
pH optimum: 5.5-8.5 [Geobacillus stearothermophilus]
Temperature optimum: 25 °C (assay at) [Geobacillus stearothermophilus]; 55-60 °C (physiological temperature) [Geobacillus stearothermophilus]
pH stability: 5.5 (inactivation below) [Geobacillus stearothermophilus]; 6 (stable above) [Geobacillus stearothermophilus]
Thermal stability: 60 °C (10 min, stable) [Geobacillus stearothermophilus]

Scopes, R.K. 3-phosphoglycerate kinase of skeletal muscle (1975), Methods Enzymol., 42C, 127-134.
Organisms: Bos taurus, Equus caballus, Oryctolagus cuniculus, Ovis aries, Sus scrofa, Vombatus sp., Trichosurus vulpecula
Protein: ox [Bos taurus]; brushtail possum [Trichosurus vulpecula]
Substrates and products: ATP + 3-phospho-D-glycerate <=> ADP + 1,3-diphosphoglycerate [Sus scrofa, Bos taurus, Oryctolagus cuniculus, Ovis aries, Equus caballus, Trichosurus vulpecula, Vombatus sp.]
Cofactors: ADP [Sus scrofa, Bos taurus, Oryctolagus cuniculus, Ovis aries, Equus caballus, Trichosurus vulpecula, Vombatus sp.]; ATP (true substrate is the magnesium complexes of ATP) [Sus scrofa, Bos taurus, Oryctolagus cuniculus, Ovis aries, Equus caballus, Trichosurus vulpecula, Vombatus sp.]; ATP (required as phosphate donor) [Sus scrofa, Bos taurus, Oryctolagus cuniculus, Ovis aries, Equus caballus, Trichosurus vulpecula, Vombatus sp.]
Metals and ions: K+ (slightly activating) [Sus scrofa, Bos taurus, Oryctolagus cuniculus, Ovis aries, Equus caballus, Trichosurus vulpecula, Vombatus sp.]; Mg2+ (true substrate is the magnesium complexes of ATP) [Sus scrofa, Bos taurus, Oryctolagus cuniculus, Ovis aries, Equus caballus, Trichosurus vulpecula, Vombatus sp.]
Specific activity: 760 µmol/min/mg (purified enzyme) [Oryctolagus cuniculus]; 1000 µmol/min/mg (about, purified enzyme) [Sus scrofa, Equus caballus, Vombatus sp.]
Source tissue: skeletal muscle [Sus scrofa, Bos taurus, Oryctolagus cuniculus, Ovis aries, Equus caballus, Trichosurus vulpecula, Vombatus sp.]
Subunits: x * 48000, SDS-PAGE [Sus scrofa, Oryctolagus cuniculus, Equus caballus, Vombatus sp.]
Molecular weight: 48000 Da [Oryctolagus cuniculus]; 48000 Da (x * 48000, SDS-PAGE) [Sus scrofa, Equus caballus, Vombatus sp.]
Temperature optimum: 30 °C (assay at) [Sus scrofa, Bos taurus, Oryctolagus cuniculus, Ovis aries, Equus caballus, Trichosurus vulpecula, Vombatus sp.]

Scopes, R.K. 3-Phosphoglycerate kinase of baker's yeast (1975), Methods Enzymol., 42C, 134-138.
Organisms: Saccharomyces cerevisiae
Reaction and mechanism: ATP + 3-phospho-D-glycerate = ADP + 3-phospho-D-glyceroyl phosphate rapid equilibrium random mechanism
Substrates and products: ATP + 3-phospho-D-glycerate <=> ADP + 1,3-diphosphoglycerate
Cofactors: ADP; ATP true substrate is the magnesium complexes of ATP; ATP required as phosphate donor
Metals and ions: Ca2+ can partially replace Mg2+ in activation; Cd2+ can partially replace Mg2+ in activation; Co2+ can partially replace Mg2+ in activation; Mg2+ true substrate is the magnesium complexes of ATP; Mn2+ can partially replace Mg2+ in activation; Ni2+ can partially replace Mg2+ in activation; Zn2+ ZnATP2- is the true substrate, free metal ions inhibit
Inhibitors (-): ATP4- weak; no inhibition by Hg2+; Zn2+ strong
Crystal structure: crystallization from ammonium sulfate precipitation, pH 7.0, room temperature, a few days, X-ray structure determination, in presence of 1% 1,4-dioxane and 68% ammonium sulfate, and analysis
Specific activity (µmol/min/mg): 850 purified enzyme

D'Alessio, G.; Josse, J. Phosphoglycerate kinase and phosphoglyceromutase from Escherichia coli (1975), Methods Enzymol., 42C, 139-144.
Organisms: Escherichia coli
Substrates and products: ATP + 3-phospho-D-glycerate <=> ADP + 1,3-diphosphoglycerate
Cofactors: ADP; ATP (required as phosphate donor)
Metals and ions: Mg2+ (required)
Specific activity: 98 µmol/min/mg (purified enzyme)
Molecular weight: 43700 Da (high speed sedimentation equilibrium method)
pH optimum: 7.5 (assay at)
Temperature optimum: 23 °C (assay at)
Storage: 0°C, purified enzyme, stable for 6 months or more

Yoshida, A. Human phosphoglycerate kinase (1975), Methods Enzymol., 42C, 144-148.
Organisms: Homo sapiens
Substrates and products: ATP + 3-phospho-D-glycerate <=> ADP + 1,3-diphosphoglycerate
Cofactors: ADP; ATP (required as phosphate donor)
Metals and ions: divalent cation (Mg2+ or Mn2+); Mg2+ (required); Mg2+ (5 mM Mg2+ or 10 mM Mn2+ required); Mn2+ (Mn2+ or Mg2+ required); Mn2+ (5 mM Mg2+ or 10 mM Mn2+ required)
Inhibitors (-): Mg2+ (inhibition above 50 mM); Mn2+ (inhibition above 50 mM); phosphate (phosphate buffer)
KM: Km for ATP at different concentrations; 0.59 mM for 3-phospho-D-glycerate (pH 7.5, 25°C); 1.1 mM for 3-phospho-D-glycerate (at 0.1 M)
Specific activity: 650-700 µmol/min/mg (purified enzyme, at 25°C); 1000 µmol/min/mg (purified enzyme, at 35°C)
Source tissue: blood; erythrocyte
Molecular weight: 49600 Da (sedimentation equilibrium method)
pH optimum: 7.2-9; 7.5 (assay at)
Temperature optimum: 25 °C (assay at); 35 °C
pH stability: 6.5-8 (enzyme in crude hemolysate is stable at 4°C for at least 1 week, inactive below pH 6.0); 6.5-8 (crystallized enzyme, solved at a low concentration loses 10% activity per 24 h)
Stability: freeze-drying inactivates
Storage: 4°C, with 10 mg/ml bovine serum albumin, stable for at least 1 week
Crystal structure: crystallization via precipitation with ammonium sulfate stepwise from 30-35% to 65% w/v within 24 h

Köpke-Secundo, E.; Molnar, I.; Schnarrenberger, C. Isolation and characterization of the cytosolic and chloroplastic 3-phosphoglycerate kinase from spinach leaves (1990), Plant Physiol., 93, 40-47.
Organisms: Spinacia oleracea
Protein: 2 isozymes, cytosolic and chloroplastic; Sorte Noveto
Substrates and products: ATP + 3-phospho-D-glycerate <=> ADP + 1,3-diphosphoglycerate
Cofactors: ADP; ATP (required as phosphate donor)
KM: biphasic kinetics
Specific activity: 798 µmol/min/mg (purified cytosolic isozyme); 800 µmol/min/mg (purified chloroplastic isozyme)
Localisation: chloroplast; cytosol
Source tissue: leaf
Subunits: monomer (1 * 40700, cytosolic isozyme, SDS-PAGE); monomer (1 * 41000, chloroplastic isozyme, SDS-PAGE)
Molecular weight: 39000 Da (gel filtration, cytosolic and chloroplastic isoenzyme); 40700 Da (1 * 40700, cytosolic isozyme, SDS-PAGE); 41000 Da (1 * 41000, chloroplastic isozyme, SDS-PAGE)
pH optimum: 7.5 (both isozymes)
Temperature optimum: 22 °C (assay at)
Thermal stability: 50 °C (unstable above)
Storage: 4°C, enzyme in the fractions from the phenyl-Sepharose column, stable for at least 2 months
Purification: cytosolic, 160fold, and chloroplastic, 200fold, isozymes, to homogeneity

McMorrow, E.M.; Bradbeer, J.W. Separation, purification, and comparative properties of chloroplast and cytoplasmic phosphoglycerate kinase from barley leaves (1990), Plant Physiol., 93, 374-383.
Organisms: Hordeum vulgare
Protein: 2 isozymes, cytosolic and chloroplastic; cv. Golden Promise
Substrates and products: ATP + 3-phospho-D-glycerate <=> ADP + 1,3-diphosphoglycerate
Cofactors: ADP; ATP (required as phosphate donor)
Specific activity: 69 µmol/min/mg (purified cytosolic isozyme); 644 µmol/min/mg (purified chloroplastic isozyme); 914 µmol/min/mg (purified isozymes)
Localisation: chloroplast (90% of total enzyme activity); cytosol (10% of total enzyme activity)
Source tissue: leaf; seedling
Subunits: monomer (1 * 38000, chloroplastic and cytoplasmic enzyme)
Molecular weight: 38000 Da (cytoplasmic and chloroplastic isoenzyme, gel filtration)
pH optimum: 7-8
Temperature optimum: 30 °C (assay at)
pI: 5.2 (chloroplastic isozyme, isoelectric focusing); 5.4 (cytsolic isozyme, isoelectric focusing)
Purification: 14 days old leaves, 545fold purification of the chloroplastic and 530fold of the cytoplasmic isoenzyme

Huskins, K.R.; Bernhard, S.A.; Dahlquist, F.W. Halibut muscle 3-phosphoglycerate kinase. Chemical and physical properties of the enzyme and its substrate complexes (1982), Biochemistry, 21, 4180-4188.
Organisms: Hippoglossus stenolepis
Protein: Pacific halibut
Substrates and products: ATP + 3-phospho-D-glycerate <=> ADP + 1,3-diphosphoglycerate
Cofactors: ADP; ATP (required as phosphate donor)
Inhibitors (-): 5,5'-dithiobis(2-nitrobenzoic acid)
KM: kinetics
kcat: 570 s-1 for ATP; 570 s-1 for 3-phospho-D-glycerate
Specific activity: 810 µmol/min/mg (purified enzyme)
Source tissue: muscle
Subunits: x * 43500
Molecular weight: 43500 Da (x * 43500)

Fifis, T.; Scopes, R.K. Purification of 3-phosphoglycerate kinase from diverse sources by affinity elution chromatography (1978), Biochem. J., 175, 311-319.
Organisms: Abramis brama, Beta vulgaris, Bos taurus, Bufo vulgaris, Chrysophrys guttulatus, Columba sp., Equus caballus, Escherichia coli, Gallus gallus, Oncorhynchus mykiss, Oryctolagus cuniculus, Ovis aries, Rattus norvegicus, Saccharomyces cerevisiae, Salmo trutta, Spinacia oleracea, Sus scrofa, Thylogale billardierii, Vombatus ursinus, Cyprinus carpio, Dromaius novaehollandiae, Macropus fuliginosus, Macropus giganteus, Pseudocheirus peregrinus, Trichosurus vulpecula
Protein: bream [Abramis brama]; silver beet [Beta vulgaris]; ox [Bos taurus]; toad [Bufo vulgaris]; red snapper [Chrysophrys guttulatus]; carp [Cyprinus carpio]; emu [Dromaius novaehollandiae]; Western grey kangaroo [Macropus fuliginosus]; Eastern grey kangaroo [Macropus giganteus]; ringtail possum [Pseudocheirus peregrinus]; brushtail possum; vulepeculus [Trichosurus vulpecula]
Substrates and products: ATP + 3-phospho-D-glycerate <=> ADP + 1,3-diphosphoglycerate [Gallus gallus, Beta vulgaris, Escherichia coli, Rattus norvegicus, Sus scrofa, Saccharomyces cerevisiae, Bos taurus, Oryctolagus cuniculus, Ovis aries, Spinacia oleracea, Equus caballus, Cyprinus carpio, Oncorhynchus mykiss, Columba sp., Salmo trutta, Trichosurus vulpecula, Vombatus ursinus, Macropus giganteus, Macropus fuliginosus, Thylogale billardierii, Pseudocheirus peregrinus, Bufo vulgaris, Dromaius novaehollandiae, Abramis brama, Chrysophrys guttulatus]
Cofactors: ADP [Gallus gallus, Beta vulgaris, Escherichia coli, Rattus norvegicus, Sus scrofa, Saccharomyces cerevisiae, Bos taurus, Oryctolagus cuniculus, Ovis aries, Spinacia oleracea, Equus caballus, Cyprinus carpio, Oncorhynchus mykiss, Columba sp., Salmo trutta, Trichosurus vulpecula, Vombatus ursinus, Macropus giganteus, Macropus fuliginosus, Thylogale billardierii, Pseudocheirus peregrinus, Bufo vulgaris, Dromaius novaehollandiae, Abramis brama, Chrysophrys guttulatus]; ATP (true substrate is the magnesium complexes of ATP) [Gallus gallus, Beta vulgaris, Escherichia coli, Sus scrofa, Saccharomyces cerevisiae, Bos taurus, Oryctolagus cuniculus, Ovis aries, Spinacia oleracea, Equus caballus, Cyprinus carpio, Oncorhynchus mykiss, Columba sp., Salmo trutta, Trichosurus vulpecula, Macropus giganteus, Macropus fuliginosus, Thylogale billardierii, Pseudocheirus peregrinus, Bufo vulgaris, Dromaius novaehollandiae, Abramis brama, Chrysophrys guttulatus]; ATP (required as phosphate donor) [Gallus gallus, Beta vulgaris, Escherichia coli, Rattus norvegicus, Sus scrofa, Saccharomyces cerevisiae, Bos taurus, Oryctolagus cuniculus, Ovis aries, Spinacia oleracea, Equus caballus, Cyprinus carpio, Oncorhynchus mykiss, Columba sp., Salmo trutta, Trichosurus vulpecula, Vombatus ursinus, Macropus giganteus, Macropus fuliginosus, Thylogale billardierii, Pseudocheirus peregrinus, Bufo vulgaris, Dromaius novaehollandiae, Abramis brama, Chrysophrys guttulatus]
KM: Km-value for MgATP, activation energy [Gallus gallus, Beta vulgaris, Rattus norvegicus, Sus scrofa, Saccharomyces cerevisiae, Bos taurus, Oryctolagus cuniculus, Ovis aries, Spinacia oleracea, Equus caballus, Cyprinus carpio, Oncorhynchus mykiss, Columba sp., Salmo trutta, Trichosurus vulpecula, Macropus giganteus, Macropus fuliginosus, Thylogale billardierii, Pseudocheirus peregrinus, Bufo vulgaris, Dromaius novaehollandiae, Abramis brama, Chrysophrys guttulatus]
Specific activity: 300 µmol/min/mg (purified liver enzyme) [Rattus norvegicus]; 460 µmol/min/mg (purified muscle enzyme) [Rattus norvegicus]; 470 µmol/min/mg (purified enzyme) [Bufo vulgaris]; 480 µmol/min/mg (purified enzyme) [Escherichia coli]; 540 µmol/min/mg (purified liver enzyme) [Oryctolagus cuniculus]; 560 µmol/min/mg (purified enzyme) [Abramis brama]; 600 µmol/min/mg (purified enzyme) [Macropus giganteus]; 620 µmol/min/mg (purified enzyme) [Columba sp.]; 650 µmol/min/mg (purified enzyme) [Macropus fuliginosus]; 650 µmol/min/mg (purified liver enzyme) [Bos taurus]; 680 µmol/min/mg (purified enzyme) [Gallus gallus, Ovis aries]; 690 µmol/min/mg (purified enzyme) [Salmo trutta, Pseudocheirus peregrinus, Chrysophrys guttulatus]; 700 µmol/min/mg [Ovis aries]; 700 µmol/min/mg (purified enzyme) [Sus scrofa]; 700 µmol/min/mg (purified muscle enzyme) [Saccharomyces cerevisiae, Oryctolagus cuniculus, Equus caballus, Trichosurus vulpecula, Vombatus ursinus]; 710 µmol/min/mg (purified muscle enzyme) [Bos taurus]; 720 µmol/min/mg [Ovis aries]; 720 µmol/min/mg (purified enzyme) [Oncorhynchus mykiss, Dromaius novaehollandiae]; 780 µmol/min/mg (purified enzyme) [Beta vulgaris, Spinacia oleracea]
Source tissue: leaf [Beta vulgaris, Spinacia oleracea]; liver [Rattus norvegicus, Bos taurus, Oryctolagus cuniculus]; muscle [Gallus gallus, Rattus norvegicus, Sus scrofa, Bos taurus, Oryctolagus cuniculus, Ovis aries, Equus caballus, Cyprinus carpio, Oncorhynchus mykiss, Columba sp., Salmo trutta, Trichosurus vulpecula, Vombatus ursinus, Macropus giganteus, Macropus fuliginosus, Thylogale billardierii, Pseudocheirus peregrinus, Bufo vulgaris, Dromaius novaehollandiae, Abramis brama, Chrysophrys guttulatus]
Subunits: monomer [Ovis aries]; monomer (1 * 45000-48000, SDS-PAGE) [Gallus gallus, Beta vulgaris, Rattus norvegicus, Sus scrofa, Saccharomyces cerevisiae, Bos taurus, Oryctolagus cuniculus, Spinacia oleracea, Equus caballus, Cyprinus carpio, Oncorhynchus mykiss, Columba sp., Salmo trutta, Trichosurus vulpecula, Macropus giganteus, Macropus fuliginosus, Thylogale billardierii, Pseudocheirus peregrinus, Bufo vulgaris, Dromaius novaehollandiae, Abramis brama, Chrysophrys guttulatus]
Molecular weight: 45000-48000 Da (gel filtration) [Gallus gallus, Beta vulgaris, Rattus norvegicus, Sus scrofa, Saccharomyces cerevisiae, Bos taurus, Oryctolagus cuniculus, Spinacia oleracea, Equus caballus, Cyprinus carpio, Oncorhynchus mykiss, Columba sp., Salmo trutta, Trichosurus vulpecula, Macropus giganteus, Macropus fuliginosus, Thylogale billardierii, Pseudocheirus peregrinus, Bufo vulgaris, Dromaius novaehollandiae, Abramis brama, Chrysophrys guttulatus]
Purification: from liver and muscle [Bos taurus]; from muscle and liver [Rattus norvegicus, Oryctolagus cuniculus]; purification from diverse sources by affinity elution chromatography [Oryctolagus cuniculus]

Nojima, H.; Oshima, T.; Noda, H. Purification and properties of phosphoglycerate kinase from Thermus thermophilus strain HB8 (1979), J. Biochem., 85, 1509-1517.
Organisms: Thermus thermophilus, Thermus thermophilus HB8 / ATCC 27634 / DSM 579
Substrates and products: ATP + 3-phospho-D-glycerate <=> ADP + 1,3-diphosphoglycerate (high specificity for ATP) [Thermus thermophilus, Thermus thermophilus HB8 / ATCC 27634 / DSM 579]; CTP + 3-phospho-D-glycerate -> CDP + 1,3-diphosphoglycerate (low activity) [Thermus thermophilus, Thermus thermophilus HB8 / ATCC 27634 / DSM 579]; GTP + 3-phospho-D-glycerate -> GDP + 1,3-diphosphoglycerate (low activity) [Thermus thermophilus, Thermus thermophilus HB8 / ATCC 27634 / DSM 579]; ITP + 3-phospho-D-glycerate -> IDP + 1,3-diphosphoglycerate [Thermus thermophilus, Thermus thermophilus HB8 / ATCC 27634 / DSM 579]; UTP + 3-phospho-D-glycerate -> UDP + 1,3-diphosphoglycerate (no activity) [Thermus thermophilus, Thermus thermophilus HB8 / ATCC 27634 / DSM 579]
Cofactors: ADP [Thermus thermophilus]; ATP (required as phosphate donor) [Thermus thermophilus]; CTP [Thermus thermophilus]; GTP [Thermus thermophilus]; ITP [Thermus thermophilus]
Metals and ions: Mg2+ (required) [Thermus thermophilus]; Mg2+ (optimum concentration: 8-16 mM) [Thermus thermophilus]
Inhibitors (-): (NH4)2SO4 (strong) [Thermus thermophilus]; 2,3-diphosphoglycerate [Thermus thermophilus]; ADP [Thermus thermophilus]; CTP (competitive to ATP) [Thermus thermophilus]; GTP (competitive to ATP) [Thermus thermophilus]; ITP (weak competitive inhibitor) [Thermus thermophilus]; NaCl (weak) [Thermus thermophilus]; UTP (weak) [Thermus thermophilus]
KM: 0.28 mM for ATP (pH 7.5, 22°C) [Thermus thermophilus]; 1.79 mM for 3-phospho-D-glycerate (pH 7.5, 22°C) [Thermus thermophilus]
Specific activity: 259 µmol/min/mg (purified enzyme) [Thermus thermophilus]
Subunits: monomer (1 * 44000, SDS-PAGE) [Thermus thermophilus]; secondary structure: 29% alpha-helix, 11% pleated sheets [Thermus thermophilus]
Molecular weight: 44000 Da (1 * 44000, SDS-PAGE) [Thermus thermophilus]; 44600 Da (sedimentation equilibrium studies) [Thermus thermophilus]
pH optimum: 6-8.5 [Thermus thermophilus]
pH range: 4.8-10 (pH 4.8: about 45% of activity maximum, pH 10.0: about 90% of activity maximum) [Thermus thermophilus]
Temperature optimum: 22 °C (assay at) [Thermus thermophilus]
pI: 5 (analytical electric focusing) [Thermus thermophilus]
Thermal stability: 79 °C (20 min, no loss of activity) [Thermus thermophilus]; 92 °C (5 min, 75% loss of activity) [Thermus thermophilus]
Crystal structure: crystallization from ammonium sulfate precipitation overnight with gradually raising of temperature from 4°C to room temperature, in presence of ATP [Thermus thermophilus]
Purification: to homogeneity [Thermus thermophilus]